Drug group: Methylsamidorphan
KEGG drug group DG01830

[Class]
- Analgesic
- DG01586  Opioid receptor antagonist

[Members]
- D10371  Methylsamidorphan (USAN)
- D10648  Methylsamidorphan chloride (USAN/INN)
